Reaction: (2E)-2-methyl-4,6-dioxohept-2-enedioate (MNXM163949) + H(+) (MNXM1) = 3-methylgentisate (MNXM36650) + O2 (MNXM735438)
Mass and charge balanced.

The same reaction in each source database:
- MetaCyc: 3-methylgentisate + dioxygen => (2E)-2-methyl-4,6-dioxohept-2-enedioate + H+
- ModelSEED: O2 + 3-methylgentisate = H+ + (2E)-2-methyl-4,6-dioxohept-2-enedioate

Names: gentisate 1,2-dioxygenase
EC numbers: 1.13.11.4 (gentisate 1,2-dioxygenase)
Source identifiers: MetaCyc RXN-16945, ModelSEED rxn48138
MetaNetX MNXR120523
